Regulon: FadR regulon
Organism: Edwardsiella tarda EIB202
Source: RegPrecise 3
Regulator type: Transcription factor
Regulation mode: activator (repressor)
Size: 4 genes in 4 operons
Method: comparative genomics reconstruction; positions are relative to the first gene's start codon
Biological process: Fatty acid degradation
Effector: Palmitoyl-CoA; Oleoyl-CoA
Regulator family: GntR/Others
Regulator locus tag: ETAE_1472
Regulog: FadR - Enterobacteriales

Regulated operons:
Operon fadR
  Site: ATCTGGTATGATGAGCA at -62 (score 4.2)
  fadR (ETAE_1472): Transcriptional regulator for fatty acid degradation FadR, GntR family
Operon fadL
  Site: CACTGGTCTGATTTGTT at -99 (score 4.8)
  fadL (ETAE_2451): Long-chain fatty acid transport protein
Operon fabA
  Site: GGCTGATCGGACTTGTT at -74 (score 3.3)
  fabA (ETAE_1264): 3-hydroxydecanoyl-[acyl-carrier-protein] dehydratase (EC 4.2.1.60)
Operon fabB
  Site: ATCTGGTTTTACCAGCG at -126 (score 3.7)
  fabB (ETAE_2421): 3-oxoacyl-(acyl carrier protein) synthase
